SCARB1 (scavenger receptor class B, member 1)
Signalling relations curated in SPIKE. Organism: Homo sapiens.

Upstream: CREB1 activates (+) SCARB1 by transcription regulation. CREB1 TF target genes [Sherman 2010, PMID 20864035]
Interacts with: PDZK1 (IP) [PMID 16189514]; ALG1 [PMID 12039952]; APOA1 (IP) [PMID 16189514]; PRMT2 (Y2H) [PMID 17145710]